Organism: Rattus norvegicus
Source: CORUM 5.0

Subunits:
1. Dlg4
2. Grin2b
3. Nos1

Complex: Dlg4-Grin2b-Nos1 complex